Organism: Homo sapiens

Regulation collected from pathway and interaction resources:
AR (Androgen receptor) regulates transcription of [this gene product] [HTRIdb; PMID 20610535]
Binding partners, no direction known: BIRC2 [HuRI, InnateDB, IntAct; PMID 25416956, 32296183]

Intercellular roles and location: intracellular

Target: PPM1K
Identifier: Q8N3J5
Protein name: Protein phosphatase Mn(2+)-dependent 1K